UBC: innate immunity interactions
Curated in InnateDB. Organism: Homo sapiens.

- CYBA physically associates with UBC (physical association). anti tag coimmunoprecipitation, epithelial cell, embryonic kidney cell line, PMID 17200123